glcci1a (ZFIN:ZDB-GENE-031010-41)
Organism: Danio rerio
Type: Gene Ontology causal activity model

Annotated activities:
- glcci1a acts causally upstream of or within podocyte development [PMID 21949092]
- glcci1a has no recorded molecular function [GO_REF:0000015]
- glcci1a acts causally upstream of or within glomerular filtration [PMID 21949092]
Other statements:
- glcci1a (located in cytoplasm) [PMID 21949092]